RHEA:58668: 3-deoxyfructose + NADP(+) = 3-deoxyglucosone + NADPH + H(+)

Left side:
- 3-deoxyfructose [3-deoxy-keto-D-fructose]: CHEBI:142685; formula C6H12O5, charge 0; SMILES O=C(CO)C[C@H](O)[C@H](O)CO
- NADP(+) [NADP(3−)]: CHEBI:58349; formula C21H25N7O17P3, charge -3; SMILES NC(=O)c1ccc[n+]([C@@H]2O[C@H](COP(=O)([O-])OP(=O)([O-])OC[C@H]3O[C@@H](n4cnc5c(N)ncnc54)[C@H](OP(=O)([O-])[O-])[C@@H]3O)[C@@H](O)[C@H]2O)c1
Right side:
- 3-deoxyglucosone: CHEBI:60777; formula C6H10O5, charge 0; SMILES O=CC(=O)C[C@H](O)[C@H](O)CO
- NADPH [NADPH(4−)]: CHEBI:57783; formula C21H26N7O17P3, charge -4; SMILES NC(=O)C1=CN([C@@H]2O[C@H](COP(=O)([O-])OP(=O)([O-])OC[C@H]3O[C@@H](n4cnc5c(N)ncnc54)[C@H](OP(=O)([O-])[O-])[C@@H]3O)[C@@H](O)[C@H]2O)C=CC1
- H(+) [hydron]: CHEBI:15378; formula H, charge 1; SMILES [H+]
Reaction SMILES (left to right): O=C(CO)C[C@H](O)[C@H](O)CO.NC(=O)C1=CC=C[N+]([C@@H]2O[C@H](COP(=O)([O-])OP(=O)([O-])OC[C@H]3O[C@@H](N4C=NC5=C4N=CN=C5N)[C@H](OP(=O)([O-])[O-])[C@@H]3O)[C@@H](O)[C@H]2O)=C1>>[H]C(=O)C(=O)C[C@H](O)[C@H](O)CO.NC(=O)C1=CN([C@@H]2O[C@H](COP(=O)([O-])OP(=O)([O-])OC[C@H]3O[C@@H](N4C=NC5=C4N=CN=C5N)[C@H](OP(=O)([O-])[O-])[C@@H]3O)[C@@H](O)[C@H]2O)C=CC1.[H+]
Status: approved, chemically balanced.
Gene Ontology function: GO:0008106 alcohol dehydrogenase (NADP+) activity
Specific form of: a primary alcohol + NADP(+) = an aldehyde + NADPH + H(+) (RHEA:15937)

Enzymes curated in Swiss-Prot (7 proteins, 7 organisms):
- Rattus norvegicus (Rat): Akr1a1, Aldo-keto reductase family 1 member A1 (P51635; experimental; PMID:22820017, PMID:8500767)
- Bos taurus (Bovine): AKR1A1, Aldo-keto reductase family 1 member A1 (Q3ZCJ2; by similarity)
- Cricetulus griseus (Chinese hamster) (Cricetulus barabensis griseus): AKR1A1, Aldo-keto reductase family 1 member A1 (O70473; by similarity)
- Homo sapiens (Human): AKR1A1, Aldo-keto reductase family 1 member A1 (P14550; by similarity)
- Mus musculus (Mouse): Akr1a1, Aldo-keto reductase family 1 member A1 (Q9JII6; by similarity)
- Pongo abelii (Sumatran orangutan) (Pongo pygmaeus abelii): AKR1A1, Aldo-keto reductase family 1 member A1 (Q5R5D5; by similarity)
- Sus scrofa (Pig): AKR1A1, Aldo-keto reductase family 1 member A1 (P50578; by similarity)

Literature: PMID:22820017
